ZYX (Homo sapiens): relations recorded in PhosphoSitePlus

ZYX has its phosphorylation controlled by AKT1 [PMID 17287340, 17572661, 18452278, 19362540, 20068231, 20166139 and 4 more].